Reaction: succinyl-CoA:mesaconate CoA-transferase
KEGG reaction R10904

## Equation
Succinyl-CoA + Mesaconate <=> Succinate + 2-Methylfumaryl-CoA

## Compounds
* Succinate (C00042, C4H6O4)
* Succinyl-CoA (C00091, C25H40N7O19P3S)
* Mesaconate (C01732, C5H6O4)
* 2-Methylfumaryl-CoA (C06028, C26H40N7O19P3S)

## Substrate-product pairs
* Succinate / Succinyl-CoA (RC00014)
* Mesaconate / 2-Methylfumaryl-CoA (RC00978)

## Pathways
* Glyoxylate and dicarboxylate metabolism (map00630)
* Metabolic pathways (map01100)
* Microbial metabolism in diverse environments (map01120)
* Carbon metabolism (map01200)

## Modules
* Methylaspartate cycle (M00740)

## Enzymes
* succinyl-CoA:mesaconate CoA transferase (EC 2.8.3.26)

## Orthologs
* succinyl-CoA:mesaconate CoA transferase (mct, K19280)
